Type: complex
Organism: Homo sapiens

Curated causal relations that act on it:
Early Endosome (complex: RAB5B, RAB14, RAB22A, RAB21, 1-phosphatidyl-1D-myo-inositol 3-phosphate, RAB5A, RAB10, RBSN, RAB4A, EEA1) up-regulates the quantity of [this complex] by binding.
  Evidence (PMID 22361144; Homo sapiens): The [this complex] initiates the MVB pathway. It is the first complex of the ESCRT machinery that localizes to endosomes and does so via an interaction with an endosome-enriched phospholipid, phosphatidylinositol-3-phosphate (PI3P) (Figure 2). On endosomes, ESCRT-0 binds to ubiquitin moieties that are attached to membrane proteins destined for degradation, and thus executes the first sorting step in the MVB pathway.

HGS (Hepatocyte growth factor-regulated tyrosine kinase substrate) is a component of [this complex].
  Evidence (PMID 19278655; Homo sapiens): The human Hrs and STAM proteins comprise the [this complex], which sorts ubiquitinated cell surface receptors to lysosomes for degradation. Here we report a model for the complete [this complex] based on the crystal structure of the Hrs-STAM core complex, previously solved domain structures, hydrodynamic measurements, and Monte Carlo simulations.

STAM (Signal transducing adapter molecule 1) is a component of [this complex].
  Evidence (PMID 19278655; Homo sapiens): The human Hrs and STAM proteins comprise the [this complex], which sorts ubiquitinated cell surface receptors to lysosomes for degradation. Here we report a model for the complete [this complex] based on the crystal structure of the Hrs-STAM core complex, previously solved domain structures, hydrodynamic measurements, and Monte Carlo simulations.

Regulated entity: ESCRT-0 complex
Identifier: SIGNOR-C609
Members: STAM, HGS